Organism: Mus musculus

Receptors in cell-cell communication lists:
- Cd93 (Complement component C1q receptor): listed by Baccin 2020, Cain 2020, LIANA mouse consensus, Skelly 2018; other ligand; curators' verdict: not expressed; PMID 1377218
- Itgb1 (Integrin beta-1): listed by Cain 2020, CellTalkDB, ConnectomeDB2025, Skelly 2018; inferred from the human pair; PMID 9669995, 10381815
- Cd47 (Leukocyte surface antigen CD47): listed by Cain 2020, LIANA mouse consensus, Skelly 2018
- Itga2 (Integrin alpha-2): listed by Cain 2020, ConnectomeDB2025, Skelly 2018; inferred from the human pair; PMID 10381815
- Adgrg6 (Adhesion G protein-coupled receptor G6): listed by CellChatDB v2, ConnectomeDB2025; ADGRG signalling; cell-cell contact; inferred from the human pair; PMID 31462748, 25118328
- Cd44 (CD44 antigen): listed by CellChatDB v2, LIANA mouse consensus; COLLAGEN signalling; ecm-receptor; KEGG: mmu04512
- Gp6 (Platelet glycoprotein VI): listed by CellChatDB v2, LIANA mouse consensus; COLLAGEN signalling; ecm-receptor; KEGG: mmu04512
- Itga1 (Integrin alpha-1): listed by Cain 2020, Skelly 2018
- Itga1+Itgb1: listed by CellChatDB v2, LIANA mouse consensus; COLLAGEN signalling; ecm-receptor; KEGG: mmu04512
- Itga10+Itgb1: listed by CellChatDB v2, LIANA mouse consensus; COLLAGEN signalling; ecm-receptor; KEGG: mmu04512
- Itga11+Itgb1: listed by CellChatDB v2, LIANA mouse consensus; COLLAGEN signalling; ecm-receptor; KEGG: mmu04512
- Itga2+Itgb1: listed by CellChatDB v2, LIANA mouse consensus; COLLAGEN signalling; ecm-receptor; KEGG: mmu04512
- Itga3+Itgb1: listed by CellChatDB v2, LIANA mouse consensus; COLLAGEN signalling; ecm-receptor; KEGG: mmu04512
- Itga9+Itgb1: listed by CellChatDB v2, LIANA mouse consensus; COLLAGEN signalling; ecm-receptor; KEGG: mmu04512
- Itgav (Integrin alpha-V): listed by Cain 2020, Skelly 2018
- Itgav+Itgb8: listed by CellChatDB v2, LIANA mouse consensus; COLLAGEN signalling; ecm-receptor; KEGG: mmu04512
- Sdc1 (Syndecan-1): listed by CellChatDB v2, LIANA mouse consensus; COLLAGEN signalling; ecm-receptor; KEGG: mmu04512
- Ddr1 (Epithelial discoidin domain-containing receptor 1): listed by ConnectomeDB2025; inferred from the human pair; PMID 9659900
- Ddr2 (Discoidin domain-containing receptor 2): listed by ConnectomeDB2025; inferred from the human pair; PMID 9659900
- Sdc4 (Syndecan-4): listed by CellChatDB v2; COLLAGEN signalling; ecm-receptor; KEGG: mmu04512

Ligand: Col4a5
Protein name: Collagen alpha-5(IV) chain